Organism: Homo sapiens
Source: CellChatDB v2

Ligand -> receptor pairs (+ joins subunits):
- GNRH1 -> GNRHR (secreted signaling; PMID 19640273)

Ligand-side genes: GNRH1 (Progonadoliberin-1)
Receptor genes: GNRHR (Gonadotropin-releasing hormone receptor)

Signalling family: GNRH signalling